Organism: Vigna radiata var. radiata (Mung bean) (Phaseolus aureus)

Member: Acid beta-fructofuranosidase, gene INVA, UniProt P29001, EC 3.2.1.26
  Hydrolysis of terminal non-reducing beta-D-fructofuranoside residues in beta-D-fructofuranosides.
  Location: Membrane; Single-pass type II membrane protein. Vacuole lumen
  Function: Possible role in the continued mobilization of sucrose to sink organs.
  Evidence for the pathway: curator inference

Pathway: sucrose metabolism (glycan biosynthesis) in Vigna radiata var. radiata (Mung bean) (Phaseolus aureus).
